Other reactions (pathway) (part 3 of 11)

ModelSEED model template for archaea, version 6. Each reaction is followed by the functional roles that bring it into a model.

H2O + Monoamide of a dicarboxylic acid <=> NH3 + Dicarboxylate (rxn06489; conditional)
ATP + 5'-Dephospho-DNA => ADP + 5'-Phospho-DNA (rxn06503; conditional)
CPD-8528 <=> Glyoxalate + Peptidyl amide (rxn06514; conditional)
S-Alkyl-L-cysteine S-oxide <=> Dehydroalanine + Alkyl sulfenate (rxn06517; conditional)
O2 + L-Ascorbate + Peptidylglycine => H2O + Dehydroascorbate + CPD-8528 (rxn06524; conditional)
NAD + Protein dithiol <=> NADH + H+ + Protein disulfide (rxn06525; conditional)
H2O + R-S-Glutathione <=> L-Glutamate + R-S-Alanylglycine (rxn06528; gapfilling)
S-Adenosyl-L-methionine + Histone-L-lysine <=> S-Adenosyl-homocysteine + H+ + Histone N6-methyl-L-lysine (rxn06537; conditional)
ATP + O-Alkylglycerone => ADP + O-Alkylglycerone phosphate (rxn06539; conditional)
GSH + [Glu(-Cys)]n-Gly <=> Glycine + [Glu(-Cys)]n+1-Gly (rxn06540; conditional)
H+ + Alkylamine + Protein glutamine <=> NH3 + Protein N5-alkylglutamine (rxn06546; conditional)
H2O + [Pyruvate kinase] phosphate => Phosphate + H+ + [Pyruvate kinase] (rxn06550; conditional)
D-Glutamine + D-Glutamyl-peptide <=> NH3 + 5-Glutamyl-D-glutamyl-peptide (rxn06555; gapfilling)
ATP + Myosin heavy chain => ADP + Myosin heavy-chain phosphate (rxn06560; conditional)
O2 + Peptide tryptophan => Peptide formylkynurenine (rxn06561; conditional)
UDP-glucose + (Glycerophosphate)n <=> UDP + alpha-D-Glucosylpoly(glycerol phosphate) (rxn06565; conditional)
H2O + 1-Alkyl-2-acetyl-sn-glycerol <=> Acetate + H+ + 1-Alkyl-sn-glycerol (rxn06567; conditional)
S-Adenosyl-L-methionine + Calmodulin L-lysine <=> S-Adenosyl-homocysteine + H+ + Calmodulin N6-methyl-L-lysine (rxn06570; conditional)
UDP-glucose + N6-Alkylaminopurine <=> UDP + N6-Alkylaminopurine-7-beta-D-glucoside (rxn06574; conditional)
H2O + S-(2-Hydroxyacyl)glutathione <=> GSH + 2-Hydroxy carboxylate (rxn06584; conditional)
ATP + CoA + alpha,omega-Dicarboxylic acid => PPi + AMP + omega-Carboxyacyl-CoA (rxn06607; conditional)
S-Adenosyl-L-methionine + Protein L-isoaspartate <=> S-Adenosyl-homocysteine + Protein L-isoaspartate methyl ester (rxn06614; conditional)
Protein asparagine + Oligosaccharide-PP-Dol <=> Dolichyl diphosphate + Glycoprotein with the oligosaccharide chain attached by N-glycosyl linkage to protein L-asparagine (rxn06620; conditional)
H+ + Lipoamide + 3MOP => CO2 + S-(2-Methylbutanoyl)-dihydrolipoamide-E (rxn06621; conditional)
H2O + O2 + H+ + Peptidyl-L-lysyl-peptide => NH3 + H2O2 + Peptidyl-allysyl-peptide (rxn06625; conditional)
ATP + Deoxynucleoside phosphate => ADP + Deoxynucleoside diphosphate (rxn06630; conditional)
Peptidylproline (omega=180) <=> Peptidylproline (omega=0) (rxn06633; conditional)
ATP + RNA 3'-terminal-phosphate => PPi + AMP + 2 H+ + RNA terminal-2',3'-cyclic-phosphate (rxn06634; conditional)
PPi + Microsomal-membrane protein <=> Phosphate + O-Phospho-microsomal-membrane protein (rxn06645; conditional)
Protein L-cysteine + DNA containing 6-O-methylguanine <=> Protein S-methyl-L-cysteine + DNA containing guanine (rxn06647; conditional)
H2O + alpha-N-Peptidyl-L-glutamine <=> NH3 + alpha-N-Peptidyl-L-glutamate (rxn06658; conditional)
2 H2O + 4 ATP + Citrate + 2 N6-Acetyl-N6-hydroxylysine => 4 ADP + 4 Phosphate + 4 H+ + Aerobactin (rxn06661; conditional)
H2O + H+ + 1-Alkyl-sn-glycero-3-phosphoethanolamine <=> Aminoethanol + 1-Alkyl-sn-glycero-3-phosphate (rxn06665; conditional)
ATP + [Isocitrate dehydrogenase (NADP+)] => ADP + [Isocitrate dehydrogenase (NADP+)] phosphate (rxn06680; conditional)
ATP + Low-density lipoprotein L-serine => ADP + Low-density lipoprotein O-phospho-L-serine (rxn06681; conditional)
UDP-N-acetylglucosamine + N-Acetyl-D-glucosaminyldiphosphodolichol <=> UDP + Chitobiosyldiphosphodolichol (rxn06709; conditional)
H2O + Protein alpha-D-glucosyl-1,2-beta-D-galactosyl-L-hydroxylysine <=> D-Glucose + Protein beta-D-galactosyl-L-hydroxylysine (rxn06713; conditional)
NADPH + O2 + H+ + MPTP => H2O + NADP + 1-Methyl-4-phenyl-1,2,3,6-tetrahydropyridine N-oxide (rxn06719; conditional)
UDP-N-acetylglucosamine + beta-D-Galactosyl-1,3-N-acetyl-D-galactosaminyl-R <=> UDP + beta-D-Galactosyl-1,3-(N-acetyl-beta-D-glucosaminyl-1,6)-N-acetyl-D- galactosaminyl-R (rxn06731; conditional)
CDP-abequose + D-Mannosyl-L-rhamnosyl-D-galactose-1-diphospholipid <=> CDP + D-Abequosyl-D-mannosyl-rhamnosyl-D-galactose-1-diphospholipid (rxn06733; conditional)
S-Adenosyl-L-methionine + Histone-arginine <=> S-Adenosyl-homocysteine + H+ + Histone-N(omega)-methylarginine (rxn06770; conditional)
S-Adenosyl-L-methionine + [Myelin basic protein]-arginine <=> S-Adenosyl-homocysteine + H+ + [Myelin basic protein]-N(omega)-methylarginine (rxn06771; conditional)
1-Radyl-2-lyso-sn-glycero-3-phosphoethanolamine + 1-Radyl-2-acyl-sn-glycero-3-phosphocholine <=> 1-Alkyl-sn-glycero-3-phosphocholine + 1-Alkyl-2-acylglycerophosphoethanolamine (rxn06772; conditional)
2-Acetyl-1-alkyl-sn-glycero-3-phosphocholine + 1-Radyl-2-acyl-sn-glycero-3-phospholipid <=> 1-Alkyl-sn-glycero-3-phosphocholine + 1-Radyl-2-acetyl-sn-glycero-3-phospholipid (rxn06773; conditional)
(2S)-2-Methylacyl-CoA <=> (2R)-2-Methylacyl-CoA (rxn06774; conditional)
UDP + TGDG <=> UDP-galactose + DGDG (rxn06849; gapfilling)
UDP + Gal-alpha1->3(Fuc-alpha1->2)Gal-beta1->3GlcNAc-beta1->3LacCer <=> UDP-galactose + Fuc-alpha1->2Gal-beta1->3GlcNAc-beta1->3Gal-beta1->4Glc-beta1-1'Cer (rxn06856; gapfilling)
UDP-glucose + 1,2-Diacyl-3-O-(alpha-D-glucopyranosyl)-sn-glycerol <=> UDP + Glcalpha1->2Glcalpha1->3acyl2Gro (rxn06869; conditional)
S-Adenosyl-L-methionine + [Ribulose-1,5-bisphosphate-carboxylase]-lysine <=> S-Adenosyl-homocysteine + H+ + [Ribulose-1,5-bisphosphate-carboxylase]-N6-methyl-L-lysine (rxn06871; conditional)
UDP-glucose + cis-p-Coumarate <=> UDP + 4'-O-beta-D-Glucosyl-cis-p-coumarate (rxn06897; conditional)
3-Chloro-cis,cis-muconate <=> Cl- + 4-Carboxymethylenebut-2-en-4-olide (rxn06910; conditional)
O2 + 2 Ethylenzene => 2 (S)-1-Phenylethanol (rxn06913; gapfilling)
Isopentenyldiphosphate + trans,trans,cis-Geranylgeranyl diphosphate => PPi + H+ + Dehydrodolichol diphosphate (rxn06932; gapfilling)
H2O + Formyl-L-methionyl peptide <=> Formate + H+ + Methionyl peptide (rxn06947; conditional)
2 NADPH + 2 O2 + H+ + Luteolin => 2 H2O + 2 NADP + Myricetin (rxn07115; conditional)
2 NADPH + 2 O2 + 2 H+ + Apigenin => 2 H2O + 2 NADP + Tricetin (rxn07116; conditional)
NADH + H+ + 3,5,7,9,11,13,15-Heptaoxo-hexadecanoyl-[acp] <=> NAD + 3,5,7,11,13,15-Heptaoxo-9-hydroxy-hexadecanoyl-[acp] (rxn07128; gapfilling)
NADH + H+ + 3,5,7,9,11,13,15-Heptaoxo-heptadecanoyl-[acp] <=> NAD + 3,5,7,11,13,15-Heptaoxo-9-hydroxy-heptadecanoyl-[acp] (rxn07129; gapfilling)
NADH + H+ + 3,5,7,9,11,13,15-Heptaoxo-octadecanoyl-[acp] <=> NAD + 3,5,7,11,13,15-Heptaoxo-9-hydroxy-octadecanoyl-[acp] (rxn07130; gapfilling)
NADH + H+ + 3,5,7,9,11,13,15,17,19-Nonaoxo-eicosanoyl-[acp] <=> NAD + 9-Hydroxy-3,5,7,11,13,15,17,19-nonaoxo-eicosanoyl-[acp] (rxn07136; gapfilling)
NADH + H+ + 3,5,7,9,11,13,15,17,19-Nonaoxo-henicosanoyl-[acp] <=> NAD + 9-Hydroxy-3,5,7,11,13,15,17,19-nonaoxo-henicosanoyl-[acp] (rxn07137; gapfilling)
NADH + H+ + 3,5,7,9,11,13,15,17,19-Nonaoxo-docosanoyl-[acp] <=> NAD + 9-Hydroxy-3,5,7,11,13,15,17,19-nonaoxo-docosanoyl-[acp] (rxn07138; gapfilling)
S-Adenosyl-L-methionine + Pyrrole-2-carboxyl-[pcp] <=> S-Adenosyl-homocysteine + H+ + 5-Methyl-pyrrole-2-carboxyl-[pcp] (rxn07153; gapfilling)
S-Adenosyl-L-methionine + beta-Keto-L-tyrosyl-[pcp] <=> S-Adenosyl-homocysteine + H+ + 3-Methyl-beta-keto-L-tyrosyl-[pcp] (rxn07157; gapfilling)
H2O + 1-Phosphatidyl-1D-myo-inositol 3,4-bisphosphate => Phosphate + H+ + Phosphatidylinositol 4-phosphate (rxn07174; conditional)
UDP-N-acetylglucosamine + 6-(alpha-D-Mannosyl)-beta-D-mannosyl-R <=> UDP + 6-(2-[N-Acetyl-beta-D-glucosaminyl]-alpha-D-mannosyl)-beta-D- mannosyl-R (rxn07222; conditional)
UDP-N-acetylglucosamine + beta-D-Mannosyl-R <=> UDP + 4-(N-Acetyl-beta-D-glucosaminyl)-beta-D-mannosyl-R (rxn07223; conditional)
UDP-N-acetylglucosamine + beta-D-Glucuronosyl-(1->4)-N-acetyl-alpha-D-glucosaminylproteoglycan <=> UDP + N-Acetyl-alpha-D-glucosaminyl-(1->4)-beta-D-glucuronosyl-(1->4)-N- acetyl-alpha-D-glucosaminylproteoglycan (rxn07239; conditional)
NADPH + O2 + H+ + Glyceocarpin => 2 H2O + NADP + Glyceollin (rxn07250; conditional)
NADH + H+ + Chinone <=> NAD + Quinol (rxn07251; conditional)
H+ + Chinone + Reduced nicotinamide riboside <=> Quinol + N-Ribosylnicotinamide (rxn07252; conditional)
H2O + 17-O-Acetylajmaline <=> Acetate + H+ + Ajmaline (rxn07344; conditional)
H2O + (9S,10S)-10-Hydroxy-9-(phosphonooxy)octadecanoate => Phosphate + H+ + (9S,10S)-9,10-Dihydroxyoctadecanoate (rxn07413; conditional)
H2O + cis-Stilbene oxide <=> (+)-(1R,2R)-1,2-Diphenylethane-1,2-diol (rxn07444; conditional)
Aliphatic aldoxime <=> H2O + Aliphatic nitrile (rxn07453; gapfilling)
2 ATP + NH3 + H2CO3 => 2 ADP + Phosphate + 2 H+ + Carbamoylphosphate (rxn07456; conditional)
H2O + Undecaprenyl phosphate alpha-L-Ara4FN <=> Formate + Undecaprenyl phosphate alpha-L-Ara4N (rxn07477; conditional)
2 NADPH + O2 + 2 H+ + 7,4'-Dihydroxyflavone => H2O + 2 NADP + 2,7,4'-Trihydroxyisoflavanone (rxn07528; conditional)
13(S)-HPOT <=> H2O + Etherolenic acid (rxn07661; gapfilling)
O2 + Eriodictyol chalcone => H2O + Bracteatin (rxn07795; conditional)
Naringin chalcone <=> Naringin (rxn07814; gapfilling)
H2O + trans-Zeatin riboside diphosphate => Phosphate + H+ + trans-Zeatin riboside monoiphosphate (rxn07853; gapfilling)
NADH + H+ + 2-Dehydro-D-gluconate <=> NAD + GLCN (rxn07967; gapfilling)
H2O + 4-Amino-2-methyl-5-diphosphomethylpyrimidine => Phosphate + 2 H+ + 4-Amino-5-phosphomethyl-2-methylpyrimidine (rxn07971; gapfilling)
NADPH + Acetoacetyl-ACP <=> NADP + (R)-3-Hydroxyacyl-[acyl-carrier protein] (rxn07994; gapfilling)
Undecaprenyl diphospho N-acetyl-glucosamine + UDP-N-acetyl-D-mannosaminouronate <=> UDP + Undecaprenyl-diphospho-N-acetylglucosamine-N-acetylmannosaminuronate (rxn08045; gapfilling)
  requires: Probable UDP-N-acetyl-D-mannosaminuronic acid transferase (EC 2.4.1.-) OR lipopolysaccharide N-acetylmannosaminouronosyltransferase (EC 2.4.1.180)
H2O + NADP + Propanal <=> NADPH + 2 H+ + Propionate (rxn08110; gapfilling)
H2O + NAD + Butanal <=> NADH + 2 H+ + Butyrate (rxn08111; gapfilling)
2 H2O + 2 H+ + Allantoate => CO2 + 2 NH3 + Ureidoglycolate (rxn08114; gapfilling)
NADH + H+ + Acetol <=> NAD + (R)-1,2-Propanediol (rxn08122; gapfilling)
  requires: Glycerol dehydrogenase (EC 1.1.1.6)
S-Adenosyl-L-methionine + 2-Demethylmenaquinol 8 <=> S-Adenosyl-homocysteine + H+ + Menaquinol 8 (rxn08130; gapfilling)
  requires: demethylmenaquinone methyltransferase (EC 2.1.1.163) AND demethylmenaquinone methyltransferase
H2O + NAD + AIR <=> NADH + 2 Formate + 4 H+ + 4-Amino-5-phosphomethyl-2-methylpyrimidine (rxn08131; gapfilling)
  requires: Phosphomethylpyrimidine synthase ThiC (EC 4.1.99.17)
H2O + H+ + L-Prolinylglycine <=> Glycine + L-Proline (rxn08133; gapfilling)
H2O + Bis(5'-adenosyl) pentaphosphate <=> ATP + ADP (rxn08137; conditional)
  requires: Bis(5'-nucleosyl)-tetraphosphatase, symmetrical (EC 3.6.1.41)
2 GSH + H+ + Arsenate <=> H2O + Oxidized glutathione + Arsenite (rxn08171; gapfilling)
  requires: Glutaredoxin 2 OR Arsenate reductase (EC 1.20.4.1)
NADP + L-Allothreonine <=> NADPH + H+ + L-2-Amino-acetoacetate (rxn08172; gapfilling)
  requires: NADP-dependent 3-hydroxy acid dehydrogenase YdfG (EC 1.1.1.381)
ATP + CoA + H+ + D-Carnitine => ADP + Phosphate + D-carnitinyl-CoA (rxn08260; gapfilling)
  requires: Crotonobetaine carnitine-CoA ligase (EC 6.3.2.-) OR Crotonobetaine--CoA ligase OR Carnitine--CoA ligase
3 H+ + H2CO3 + Cyanate => 2 CO2 + NH3 (rxn08277; gapfilling)
4-5-dihydroxy-2-3-pentanedione <=> H2O + H+ + 4-hydroxy-5-methyl-3-2H-furanone (rxn08340; gapfilling)
7,8-Dihydroneopterin 3'-triphosphate <=> dihydromonapterin-triphosphate (rxn08341; gapfilling)
H2O + O2 + 2,3-diketo5-methylthio-1-phosphopentane => Phosphate + Formate + 2 H+ + 4-methylthio 2-oxobutyrate (rxn08348; gapfilling)
3 H2O + 2 NAD + 2,3-diketo5-methylthio-1-phosphopentane => 2 NADH + Phosphate + Formate + 4 H+ + 4-methylthio 2-oxobutyrate (rxn08349; gapfilling)
NADP + D-Serine <=> NADPH + H+ + 2-Aminomalonate semialdehyde (rxn08371; gapfilling)
NADH + H+ + (2E)-Hexadecenoyl-[acp] <=> NAD + Palmitoyl-ACP (rxn08392; gapfilling)
NADPH + H+ + (2E)-Hexadecenoyl-[acp] <=> NADP + Palmitoyl-ACP (rxn08393; gapfilling)
(S)-3-Hydroxyoctadecanoyl-CoA <=> H2O + (2E)-Octadecenoyl-CoA (rxn08413; gapfilling)
ferric 2,3-dihydroxybenzoylserine <=> Fe+3 + 2,3-dihydroxybenzoylserine (rxn08480; gapfilling)
Formate + H+ => CO2 + H2 (rxn08518; gapfilling)
  requires: Formate hydrogenlyase subunit 5 AND Formate hydrogenlyase subunit 3 AND Formate hydrogenlyase subunit 4 AND Formate hydrogenlyase subunit 2 AND Formate hydrogenlyase subunit 6 AND Formate hydrogenlyase subunit 7
psicoselysine <=> fructoselysine (rxn08531; gapfilling)
  requires: Fructoselysine 3-epimerase
NAD + L-Galactonate <=> NADH + H+ + D-Tagaturonate (rxn08575; gapfilling)
beta D-Galactose <=> Galactose (rxn08582; gapfilling)
GDP-4-dehydro-D-rhamnose <=> GDP-4-oxo-L-fucose (rxn08597; gapfilling)
ATP + GDP => AMP + 2 H+ + Guanosine 3',5'-bis(diphosphate) (rxn08598; gapfilling)
H2O + GDP-mannose <=> GDP + D-Mannose (rxn08599; gapfilling)
  requires: GDP-mannose mannosyl hydrolase (EC 3.6.1.-) OR GDP-mannose mannosyl hydrolase
H2O + Glycerophosphoserine <=> L-Serine + H+ + Glycerol-3-phosphate (rxn08668; gapfilling)
  requires: Glycerophosphoryl diester phosphodiesterase (EC 3.1.4.46)
H2O + GTP + H+ => NH3 + XTP (rxn08679; gapfilling)
NAD + (S)-3-Hydroxyoctadecanoyl-CoA <=> NADH + H+ + 3-Oxostearoyl-CoA (rxn08700; gapfilling)
NADPH + H+ + 2-Aceto-2-hydroxybutanoate <=> NADP + 2,3-Dihydroxy-3-methylvalerate (rxn08764; gapfilling)
5 H+ + Palmitate + core oligosaccharide lipid A <=> H2O + hepta-acylated core oligosaccharide lipid A (rxn08789; gapfilling)
  requires: Lipid A acylation protein PagP, palmitoyltransferase
3 H+ + Palmitate + kdo2-lipid a <=> H2O + hepta-acylated KDO(2)-lipid (A) (rxn08790; gapfilling)
  requires: Lipid A acylation protein PagP, palmitoyltransferase
H2O + 2(alpha-D-Mannosyl-6-phosphate)-D-glycerate <=> H+ + Glycerate + D-mannose-6-phosphate (rxn08884; conditional)
two linked disacharide pentapeptide murein units (uncrosslinked, middle of chain) <=> D-Alanine + two disacharide linked murein units, pentapeptide crosslinked tetrapeptide (A2pm->D-ala) (middle of chain) (rxn08887; gapfilling)
two linked disacharide pentapeptide murein units (uncrosslinked, middle of chain) <=> Ala-Ala + two disacharide linked murein units, pentapeptide corsslinked tripeptide (A2pm->A2pm) (middle of chain) (rxn08888; gapfilling)
three linked disacharide pentapeptide murein units (uncrosslinked, middle of chain) <=> 2 D-Alanine + three disacharide linked murein units (pentapeptide crosslinked tetrapeptide (A2pm->D-ala) tetrapeptide corsslinked tetrapeptide (A2pm->D-ala)) (middle of chain) (rxn08889; gapfilling)
H2O + two linked disacharide pentapeptide murein units (uncrosslinked, middle of chain) <=> D-Alanine + two linked disacharide pentapeptide and tetrapeptide murein units (uncrosslinked, middle of chain) (rxn08892; gapfilling)
H2O + two linked disacharide pentapeptide murein units (uncrosslinked, middle of chain) <=> Ala-Ala + two linked disacharide pentapeptide and tripeptide murein units (uncrosslinked, middle of chain) (rxn08928; gapfilling)
H2O + O2 + N-Methyltryptophan => H2O2 + Formaldehyde + L-Tryptophan (rxn08965; gapfilling)
H2O + 2-Acetamido-5-oxopentanoate <=> Acetate + L-Glutamate5-semialdehyde (rxn08968; gapfilling)
H2O + XTP => Phosphate + H+ + XDP (rxn09012; gapfilling)
  requires: Inosine/xanthosine triphosphatase (EC 3.6.1.-) OR Inosine/xanthosine triphosphatase
H2O + TTP => PPi + 2 H+ + dTMP (rxn09014; gapfilling)
  requires: Nucleoside triphosphate pyrophosphohydrolase MazG (EC 3.6.1.8)
0.5 O2 + 2-Octaprenyl-6-methoxyphenol => 2-Octaprenyl-6-methoxy-1,4-benzoquinol (rxn09042; gapfilling)
3 H2O + 2 ATP + NAD + 2-Octaprenyl-6-methoxyphenol => NADH + 2 ADP + 2 Phosphate + 3 H+ + 2-Octaprenyl-6-methoxy-1,4-benzoquinol (rxn09043; gapfilling)
0.5 O2 + 2-Octaprenylphenol => 2-Octaprenyl-6-hydroxyphenol (rxn09044; gapfilling)
3 H2O + 2 ATP + NAD + 2-Octaprenylphenol => NADH + 2 ADP + 2 Phosphate + 3 H+ + 2-Octaprenyl-6-hydroxyphenol (rxn09045; gapfilling)
ATP + Phosphate <=> ADP + PPi (rxn09176; gapfilling)
  requires: Polyphosphate kinase (EC 2.7.4.1)
H2O + Phosphonate => Phosphate + H+ + H2 (rxn09184; gapfilling)
H2O + L-Threonine phosphate => Phosphate + L-Threonine (rxn09212; gapfilling)
4 H+ + dTDP-rhamnose + kdo-phospho-heptosyl-phospho-heptosyl-heptosyl-kdo2-lipidA <=> dTDP + inner core oligosaccharide lipid A (rxn09225; conditional)
  requires: Lipopolysaccharide core biosynthesis protein RfaS
(2E)-Decenoyl-[acp] <=> cis-dec-3-enoyl-[acyl-carrier protein] (rxn09280; gapfilling)
ATP + Dephospho-CoA => Adenine + 2'-(5''-triphosphoribosyl)-3'-dephospho-CoA (rxn09320; conditional)
H2O + Phosphotyrosine => Phosphate + H+ + L-Tyrosine (rxn09336; gapfilling)
H2O + UDP-N-acetylglucosamine <=> 2 H+ + UMP + N-Acetyl-D-glucosamine1-phosphate (rxn09341; gapfilling)
2 H2O + O2 + Urate => CO2 + H2O2 + H+ + Allantoin (rxn09370; gapfilling)
NAD + D-Gulitol <=> NADH + H+ + L-Sorbose (rxn09395; gapfilling)
Amylose <=> Glycogen (rxn09399; gapfilling)
2-Methylcitrate <=> Pyruvate + Succinate (rxn09402; gapfilling)
NADH + H+ + L-Glutamyl 5-phosphate => NAD + Phosphate + L-Glutamate5-semialdehyde (rxn09412; gapfilling)
Succinate + Ubiquinone-6 <=> Fumarate + Ubiquinol-6 (rxn09417; gapfilling)
Glycine + H+ + Lipoamide => CO2 + S-aminomethyldihydrolipoamide (rxn09499; gapfilling)
GDP-mannose + Man-beta1->4GlcNAc-beta1->4GlcNAc-PP-Dol <=> GDP + alpha-D-mannosyl-beta-D-mannosyl-diacylchitobiosyldiphosphodolichol (rxn09507; gapfilling)
NADH + H+ + Ubiquinone-6 <=> NAD + Ubiquinol-6 (rxn09523; gapfilling)
H2O + CoA <=> Adenosine 3-5-bisphosphate + 2 H+ + Phosphopantetheine (rxn09532; gapfilling)
H2O + 3',5'-Cyclic IMP <=> H+ + IMP (rxn09560; gapfilling)
H2O + 3',5'-Cyclic dAMP <=> H+ + dAMP (rxn09561; gapfilling)
2 H2O + 0.5 O2 + NH3 + Pyridoxal => 2 H2O2 + PM (rxn09566; gapfilling)
H+ + 3-Octaprenyl-4-hydroxybenzoate (5 repeating units) => CO2 + 2-Octaprenylphenol (5 repeating units) (rxn09569; gapfilling)
UTP + Mevalonic acid => UDP + H+ + 5-phosphomevalonate (rxn09614; gapfilling)
CTP + Mevalonic acid => H+ + CDP + 5-phosphomevalonate (rxn09616; gapfilling)
3 NADPH + 3 O2 + 2 H+ + Lanosterol => 4 H2O + 3 NADP + Formate + 4,4-dimethylcholesta-8,14,24-trienol (rxn09617; gapfilling)
NAD + zymosterol intermediate 1 => NADH + CO2 + zymosterol intermediate 2 (rxn09625; gapfilling)
H2O + NADP + Indoleacetaldehyde <=> NADPH + 2 H+ + Indoleacetate (rxn09882; gapfilling)
S-Adenosyl-L-methionine + Cytosine <=> S-Adenosyl-homocysteine + H+ + 5-Methylcytosine (rxn09888; gapfilling)
ATP + 2 Glycine => ADP + Phosphate + H+ + Glycylglycine (rxn09897; gapfilling)
Starch <=> Dextrin (rxn09952; gapfilling)
H2O + NAD + Decanal <=> NADH + 2 H+ + Decanoate (rxn09956; gapfilling)
H2O + NAD + undecanal <=> NADH + 2 H+ + undecanoate (rxn09957; gapfilling)
H2O + NAD + Dodecanal <=> NADH + 2 H+ + ddca (rxn09958; gapfilling)
H2O + NAD + Tridecanal <=> NADH + 2 H+ + Tridecanoate (rxn09959; gapfilling)
H2O + NAD + tetradecanal <=> NADH + 2 H+ + Myristic acid (rxn09960; gapfilling)
H2O + NAD + heptadecanal <=> NADH + 2 H+ + heptadecanoate (C17:0) (rxn09963; gapfilling)
H2O + NAD + Octadecanal <=> NADH + 2 H+ + ocdca (rxn09964; gapfilling)
H2O + NAD + Propanal <=> NADH + 2 H+ + Propionate (rxn09967; gapfilling)
H2O + NAD + pentanal <=> NADH + 2 H+ + Valerate (rxn09972; gapfilling)
H2O + NAD + hexanal <=> NADH + 2 H+ + Hexanoate (rxn09973; gapfilling)
H2O + NAD + Heptanal <=> NADH + 2 H+ + HPA (rxn09974; gapfilling)
H2O + NAD + octanal <=> NADH + 2 H+ + octanoate (rxn09975; gapfilling)
H2O + NAD + nonanal <=> NADH + 2 H+ + Nonanoate (rxn09977; gapfilling)
3 O2 + Heme => 2 H+ + Heme D (rxn10002; gapfilling)
3 O2 + Pimelate => 2 H2O + Pyruvate + Oxaloacetate + H+ (rxn10008; gapfilling)
O2 + hemeO => H2O + hemeA (rxn10048; gapfilling)
H2O + ATP + CO2 + AIR => ADP + Phosphate + 2 H+ + 5'-Phosphoribosyl-4-carboxy-5-aminoimidazole (rxn10053; gapfilling)
H2O + CMP + H+ <=> NH3 + UMP (rxn10054; gapfilling)
NAD + Dihydrodipicolinate <=> NADH + H+ + Dipicolinate (rxn10061; gapfilling)
Undecaprenyl-diphospho-N-acetylmuramoyl--N-acetylglucosamine-L-ala-D-glu-meso-2-6-diaminopimeloyl-D-ala-D-ala <=> Bactoprenyl diphosphate + PeptidoglycansubunitofEscherichiacoli (rxn10076; gapfilling)
acyl-glycerophosphoethanolamine + Phospatidylglycerol (Ecoli) <=> Glycerophosphoethanolamine + acyl phosphatidylglycerol (rxn10085; gapfilling)
acyl-glycerophosphocholine + Phospatidylglycerol (Ecoli) <=> Glycerophosphocholine + acyl phosphatidylglycerol (rxn10086; gapfilling)
acyl-glycerophosphoglycerol + Phospatidylglycerol (Ecoli) <=> Glycerophosphoglycerol + acyl phosphatidylglycerol (rxn10087; gapfilling)
H2O + ATP + Cbl => Phosphate + PPi + 2 H+ + Calomide (rxn10091; gapfilling)
S-Adenosyl-L-methionine + 2-Demethylmenaquinone 8 => S-Adenosyl-homocysteine + H+ + Menaquinone 8 (rxn10094; conditional)
  requires: Ubiquinone/menaquinone biosynthesis methyltransferase UbiE (EC 2.1.1.-)
H+ + phosphatidylserine (Ecoli) => CO2 + Phosphatidylethanolamine (Ecoli) (rxn10110; gapfilling)
0.004866 Palmitoyllipoteichoic acid (n=24), linked, unsubstituted + 0.001122 Myristoyllipoteichoic acid (n=24), linked, unsubstituted + 0.001761 Stearoyllipoteichoic acid (n=24), linked, unsubstituted + 0.003687 Isoheptadecanoyllipoteichoic acid (n=24), linked, unsubstituted + 0.008667 Anteisoheptadecanoyllipoteichoic acid (n=24), linked, unsubstituted + 0.0005365 Isotetradecanoyllipoteichoic acid (n=24), linked, unsubstituted + 0.009356 Isopentadecanoyllipoteichoic acid (n=24), linked, unsubstituted + 0.01585 Anteisopentadecanoyllipoteichoic acid (n=24), linked, unsubstituted + 0.002264 Isohexadecanoyllipoteichoic acid (n=24), linked, unsubstituted + 0.002269 Palmitoyllipoteichoic acid (n=24), linked, glucose substituted + 0.0005201 Myristoyllipoteichoic acid (n=24), linked, glucose substituted + 0.0008257 Stearoyllipoteichoic acid (n=24), linked, glucose substituted + 0.001724 Isoheptadecanoyllipoteichoic acid (n=24), linked, glucose substituted + 0.004053 Anteisoheptadecanoyllipoteichoic acid (n=24), linked, glucose substituted + 0.0002488 Isotetradecanoyllipoteichoic acid (n=24), linked, glucose substituted + 0.00435 Isopentadecanoyllipoteichoic acid (n=24), linked, glucose substituted + 0.00737 Anteisopentadecanoyllipoteichoic acid (n=24), linked, glucose substituted + 0.001056 Isohexadecanoyllipoteichoic acid (n=24), linked, glucose substituted + 0.002032 Palmitoyllipoteichoic acid (n=24), linked, N-acetyl-D-glucosamine + 0.0004655 Myristoyllipoteichoic acid (n=24), linked, N-acetyl-D-glucosamine + 0.0007401 Stearoyllipoteichoic acid (n=24), linked, N-acetyl-D-glucosamine + 0.001545 Isoheptadecanoyllipoteichoic acid (n=24), linked, N-acetyl-D-glucosamine + 0.003631 Anteisoheptadecanoyllipoteichoic acid (n=24), linked, N-acetyl-D-glucosamine + 0.0002227 Isotetradecanoyllipoteichoic acid (n=24), linked, N-acetyl-D-glucosamine + 0.003895 Isopentadecanoyllipoteichoic acid (n=24), linked, N-acetyl-D-glucosamine + 0.006599 Anteisopentadecanoyllipoteichoic acid (n=24), linked, N-acetyl-D-glucosamine + 0.0009457 Isohexadecanoyllipoteichoic acid (n=24), linked, N-acetyl-D-glucosamine + 0.006441 Palmitoyllipoteichoic acid (n=24), linked, D-alanine substituted + 0.00148 Myristoyllipoteichoic acid (n=24), linked, D-alanine substituted + 0.002339 Stearoyllipoteichoic acid (n=24), linked, D-alanine substituted + 0.004889 Isoheptadecanoyllipoteichoic acid (n=24), linked, D-alanine substituted + 0.01149 Anteisoheptadecanoyllipoteichoic acid (n=24), linked, D-alanine substituted + 0.0007078 Isotetradecanoyllipoteichoic acid (n=24), linked, D-alanine substituted + 0.01236 Isopentadecanoyllipoteichoic acid (n=24), linked, D-alanine substituted + 0.02094 Anteisopentadecanoyllipoteichoic acid (n=24), linked, D-alanine substituted + 0.002997 Isohexadecanoyllipoteichoic acid (n=24), linked, D-alanine substituted <=> Lipoteichoic acid content (rxn10200; gapfilling)
H2O + 1,2-diisoheptadecanoyl-sn-glycerol 3-phosphate => Phosphate + H+ + 1,2-Diisoheptadecanoyl-sn-glycerol (rxn10238; gapfilling)
H2O + 1,2-dianteisoheptadecanoyl-sn-glycerol 3-phosphate => Phosphate + H+ + 1,2-Dianteisoheptadecanoyl-sn-glycerol (rxn10239; gapfilling)
H2O + 1,2-diisotetradecanoyl-sn-glycerol 3-phosphate => Phosphate + H+ + 1,2-Diisotetradecanoyl-sn-glycerol (rxn10240; gapfilling)
H2O + 1,2-diisopentadecanoyl-sn-glycerol 3-phosphate => Phosphate + H+ + 1,2-Diisopentadecanoyl-sn-glycerol (rxn10241; gapfilling)
H2O + 1,2-dianteisopentadecanoyl-sn-glycerol 3-phosphate => Phosphate + H+ + 1,2-Dianteisopentadecanoyl-sn-glycerol (rxn10242; gapfilling)
H2O + 1,2-diisohexadecanoyl-sn-glycerol 3-phosphate => Phosphate + H+ + 1,2-Diisohexadecanoyl-sn-glycerol (rxn10243; gapfilling)
UDP-glucose + Diglucosyl-1,2 dipalmitoylglycerol <=> UDP + Triglucosyl-1,2 dipalmitoylglycerol (rxn10244; gapfilling)
UDP-glucose + Diglucosyl-1,2 dimyristoylglycerol <=> UDP + Triglucosyl-1,2 dimyristoylglycerol (rxn10245; gapfilling)
UDP-glucose + Diglucosyl-1,2 distearoylglycerol <=> UDP + Triglucosyl-1,2 distearoylglycerol (rxn10246; gapfilling)
UDP-glucose + Diglucosyl-1,2 diisoheptadecanoylglycerol <=> UDP + Triglucosyl-1,2 diisoheptadecanoylglycerol (rxn10247; gapfilling)
UDP-glucose + Diglucosyl-1,2 dianteisoheptadecanoylglycerol <=> UDP + Triglucosyl-1,2 dianteisoheptadecanoylglycerol (rxn10248; gapfilling)
UDP-glucose + Diglucosyl-1,2 diisotetradecanoylglycerol <=> UDP + Triglucosyl-1,2 diisotetradecanoylglycerol (rxn10249; gapfilling)
UDP-glucose + Diglucosyl-1,2 diisopentadecanoylglycerol <=> UDP + Triglucosyl-1,2 diisopentadecanoylglycerol (rxn10250; gapfilling)
UDP-glucose + Diglucosyl-1,2 dianteisopentadecanoylglycerol <=> UDP + Triglucosyl-1,2 dianteisopentadecanoylglycerol (rxn10251; gapfilling)
UDP-glucose + Diglucosyl-1,2 diisohexadecanoylglycerol <=> UDP + Triglucosyl-1,2 diisohexadecanoylglycerol (rxn10252; gapfilling)
Amylose <=> Maltopentaose (rxn10348; gapfilling)
ATP + CoA + fa1 => PPi + AMP + Iso-C14:0 CoA (rxn10404; gapfilling)
ATP + CoA + fa4 => PPi + AMP + Anteiso-C15:0 CoA (rxn10405; gapfilling)
ATP + CoA + fa3 => PPi + AMP + Iso-C15:0 CoA (rxn10406; gapfilling)
ATP + CoA + fa6 => PPi + AMP + Iso-C16:0 CoA (rxn10407; gapfilling)
ATP + CoA + fa12 => PPi + AMP + Anteiso-C17:0 CoA (rxn10408; gapfilling)
ATP + CoA + fa11 => PPi + AMP + Iso-C17:0 CoA (rxn10409; gapfilling)
4-ketofructose 1,6-bisphosphate => Phosphate + 4,5-diketo-6-deoxyfructose 1-phosphate (rxn10422; gapfilling)
H2O + N-Acetyl-D-glucosaminyl archaetidylinositol <=> Acetate + glucosaminyl archaetidyl-myo-inositol (rxn10431; gapfilling)
NAD + (S)-2-Hydroxyglutarate <=> NADH + 2-Oxoglutarate + H+ (rxn10432; conditional)
ATP + 1-Aminopropan-2-ol => ADP + H+ + (R)-1-Aminopropan-2-yl phosphate (rxn10439; gapfilling)
8 NADPH + 8 H+ + 2,3-di-O-geranyl-sn-glycero-1-phospho-myo-inositol <=> 8 NADP + 2,3-O-phytanyl-sn-glycero-1-phospho-myo-inositol (rxn10442; gapfilling)
8 NADPH + 8 H+ + 2,3-di-O-geranylgeranyl-sn-glyceroserine <=> 8 NADP + 2,3-O-phytanyl-sn-glycero-1-phosphoserine (rxn10444; gapfilling)
CTP + 2-O-(3'-hydroxy)geranyl-3-O-geranyl-sn-glycerol => PPi + CDP-2-O-(3'-hydroxy)geranyl-3-O-geranyl-sn-glycerol (rxn10457; gapfilling)
NADPH + NH3 + 2 H+ + tetrahydrodipicolinate <=> NADP + meso-2,6-Diaminopimelate (rxn10484; gapfilling)
Geranylgeranyl diphosphate + (S)-3-O-geranylgeranylglyceryl phosphate => PPi + H+ + digeranylgeranylglyceryl phosphate (rxn10485; gapfilling)
2-Amino-4-hydroxy-6-hydroxymethyl-7-8-dihydropteridinediphosphate + 4-(B-D-ribofuranosyl)aminobenzene 5'-phosphate => PPi + H+ + 7,8-dihydropterin-6-ylmethyl-4-(B-D-ribofuranosyl) aminobenzene 5'-phosphate (rxn10491; gapfilling)
Isopentenyldiphosphate + methyl-3-hydroxyl diphosphate => PPi + H+ + 3-hydroxy-geranyl diphsophate (rxn10498; gapfilling)
H2O + NAD + 3,7-dideoxy-D-threo-hepto-2-amino-6-ulosonate <=> NADH + NH3 + H+ + 3,7-dideoxy-D-threo-hepto-2,6-diulosonate (rxn10501; gapfilling)
NADH + 2 H+ + coenzyme F390 precursor 1 <=> NAD + coenzyme F430 precursor 2 (rxn10509; gapfilling)
H2O + 7,8-dihydropterin-6-ylmethyl-1-(4-aminophenyl)-1-deoxy-D-ribitol 5'-phosphate => Phosphate + 7,8-dihydropterin-6-ylmethyl-1-(4-aminophenyl)-1-deoxy-D-ribitol (rxn10545; gapfilling)
ATP + 7,8-dihydropterin-6-ylmethyl-1-(4-aminophenyl)-1-deoxy-5-[1-A-D-ribofuranosyl 5'-phosphate]-D-ribitol => ADP + 7,8-dihydropterin-6-ylmethyl-1-(4-aminophenyl)-1-deoxy-5-[1-A-D-ribofuranosyl 5'-diphosphate]-D-ribitol (rxn10547; gapfilling)
S-Adenosyl-L-methionine + didemethylated 7,8-dihydromethanopterin <=> S-Adenosyl-homocysteine + H+ + monomethylated 7,8-dihydromethanoterin (rxn10550; gapfilling)
7 NADPH + 7 H+ + 2-O-(3'hydroxy)geranyl-3-O-geranyl-sn-glycero-1-phospho-myo-inositol <=> 7 NADP + 2-O-(3'-hydroxyl)phytanyl-3-O-phytanyl-sn-glycero-1-phospho-myo-inositol (rxn10555; gapfilling)
7 NADPH + 7 H+ + 2-O-(3'-hydroxy)geranyl-3-O-geranyl-sn-glyceroserine <=> 7 NADP + 2-O-(3'-hydroxy)phytanyl-3-O-phytanyl-sn-glycero-l-phosphoserine (rxn10556; gapfilling)
H2O + L-Carnosine <=> beta-Alanine + L-Histidine (rxn10579; gapfilling)
H2O + L-sulfolactyl phosphate => Phosphate + L-sulfolactate (rxn10592; gapfilling)
H2O + N1-(5-Phospho-alpha-D-ribosyl)-5-hydroxybenzimidazole => Phosphate + N1-(alpha-D-ribosyl)-5-hydroxybenzimidazole (rxn10597; gapfilling)
Co2+ + Precorrin 2 <=> 5 H+ + Cobalt-precorrin 2 (rxn10600; gapfilling)
NAD + (-)threo-iso(homo)2citrate => NADH + CO2 + 2-oxoheptanedioic acid (rxn10610; gapfilling)
NAD + (-)threo-iso(homo)3citrate => NADH + CO2 + 2-oxooctanedioic acid (rxn10611; gapfilling)
NAD + Precorrin 2 <=> NADH + 2 H+ + sirohydrochlorin 2 (rxn10621; gapfilling)
S-Adenosyl-L-methionine + cyclopropanated alpha meroacid ACP (1 cyclopropane ring) <=> S-Adenosyl-homocysteine + H+ + cyclopropanated alpha meroacid ACP (2 cyclopropane rings) (rxn10641; gapfilling)
H2O + S-Adenosyl-L-methionine + methoxy meroacid ACP <=> S-Adenosyl-homocysteine + H+ + methyl hydroxy methoxy meroacid ACP (rxn10649; gapfilling)
S-Adenosyl-L-methionine + methyl hydroxy keto meroacid ACP (1 cyclopropane ring) <=> S-Adenosyl-homocysteine + H+ + cyclopropanated methyl hydroxy keto meroacid ACP (1 cyclopropane ring) (rxn10660; gapfilling)
S-Adenosyl-L-methionine + methoxy meroacid ACP <=> S-Adenosyl-homocysteine + H+ + cyclopropanated methoxy-meroacid ACP (1 cyclopropane ring) (rxn10662; gapfilling)
S-Adenosyl-L-methionine + cyclopropanated keto-meroacid ACP (1 cyclopropane ring) <=> S-Adenosyl-homocysteine + H+ + cyclopropanated keto-meroacid ACP (2 cyclopropane rings) (rxn10668; gapfilling)